Pathway: CMP-3-deoxy-D-manno-octulosonate biosynthesis
Organism: Rhodospirillum rubrum (strain ATCC 11170 / ATH 1.1.1 / DSM 467 / LMG 4362 / NCIMB 8255 / S1)

Class: Nucleotide-sugar biosynthesis

Sub-pathway: CMP-3-deoxy-D-manno-octulosonate from 3-deoxy-D-manno-octulosonate and CTP
Step 1 of 1: 3-deoxy-manno-octulosonate cytidylyltransferase, gene kdsB (Rru_A3163), UniProt Q2RPI7, EC 2.7.7.38
  3-deoxy-alpha-D-manno-oct-2-ulosonate + CTP = CMP-3-deoxy-beta-D-manno-octulosonate + diphosphate [RHEA:23448]
  Location: Cytoplasm
  Function: Activates KDO (a required 8-carbon sugar) for incorporation into bacterial lipopolysaccharide in Gram-negative bacteria.
  Evidence for the pathway: by sequence model
